An enzyme

Reaction
Hydrolysis of unsulfated alpha-L-iduronosidic linkages in dermatan sulfate

Reactions in KEGG
G13035 + H2O <=> G13036 + L-Iduronic acid (R07813)
G13042 + H2O <=> G12336 + L-Iduronic acid (R07822)

Pathways
Glycosaminoglycan degradation (map00531)
Metabolic pathways (map01100)

Name of this enzyme: L-iduronidase
EC 3.2.1.76
Class: Hydrolases > Glycosylases > Glycosidases, i.e. enzymes that hydrolyse O- and S-glycosyl compounds
Systematic name: glycosaminoglycan alpha-L-iduronohydrolase
Also called: alpha-L-iduronidase

Orthologs
L-iduronidase (IDUA, K01217): human IDUA

History
EC 3.2.1.76 created 1972

References
Matalon R et al. L-iduronidase in cultured human fibroblasts and liver. Biochem Biophys Res Commun 42:340-5 (1971) PMID:4993544
Rome LH et al. Human kidney alpha-L-iduronidase: purification and characterization. Arch Biochem Biophys 189:344-53 (1978) PMID:30407
Srivastava RM et al. Preparation of (aryl alpha-L-idopyranosid)uronic acids. Carbohydr Res 60:315-326 (1978)
